Possible Homo sapiens genes, matched automatically to the figure's text: FLCN, PTEN, BAD, TSC2, TSC1, FNIP2, FNIP1
Possible Mus musculus genes, matched automatically to the figure's text: Flcn, Pten, Bad, Tsc2, Tsc1, Fnip2, Fnip1

Caption: A. FLCN is the gene for the Birt-Hogg-Dubé (BHD) syndrome. Patients affected with BHD are characterized by germline mutation of the FLCN gene. The FLCN/FNIP1/FNIP2 complex binds AMPK and FLCN is phosphorylated by a rapamycin-sensitive kinase (i.e.,mTORC1). B. When FLCN is deficient, AKT, mTORC1 and mTORC2 are activated. From Hasumi, et al.()
Paper: The genetic basis of kidney cancer: a metabolic disease. W. Marston Linehan, et al. Nat Rev Urol. ;7(5):277-285. PMC2929006, F5
Pathway figure: Genetic basis of kidney cancer: a metabolic disease
